tyrosyl-[PCPI domain within AprJ NRPS] (cpd48977) in ModelSEED biochemistry

formula C23H36N4O10PR2S, charge 1; SMILES *[NH2+][C@@H](COP(=O)([O-])OCC(C)(C)[C@@H](O)C(=O)NCCC(=O)NCCSC(=O)[C@@H]([NH3+])Cc1ccc(O)cc1)C(*)=O

MetaCyc Tyrosyl-PCP1-AprJ

Formed in:
- ATP + L-Tyrosine + a holo-PCPI domain within [AprJ NRPS] <=> PPi + AMP + tyrosyl-[PCPI domain within AprJ NRPS] (rxn57857)
Consumed in:
- S-Adenosyl-L-methionine + apratoxin intermediate-[AprI PKS] + tyrosyl-[PCPI domain within AprJ NRPS] <=> S-Adenosyl-homocysteine + H+ + a holo ACP domain within [AprI PKS] + apratoxin intermediate-[PCPI domain within AprJ NRPS] (rxn58087)